Therapeutic mechanisms and beneficial effects of non-antidiabetic drugs in chronic liver diseases
Therapeutic mechanisms and beneficial effects of non-antidiabetic drugs in chronic liver diseases. Han Ah Lee, et al. Clin Mol Hepatol. 2022 Jul;28(3):425-472. PMC9293616, F1

Mechanisms for protective effects by UDCA, silymarin, DDB and its combination with other supplements, vitamin E, and aspirin in chronic liver diseases. UDCA and silymarin negatively regulate the mitochondrial apoptotic pathway by inhibiting Bax translocation, reinforcing Bcl-2 activity, and blocking the activations of caspase-3 and -12, which prevents the apoptosis of hepatocytes in chronic liver diseases. Moreover, UDCA, silymarin, vitamin E, and organosulfur (from garlic oil) relieve ROS-mediated oxidative stress in hepatocytes. Cytosolic FFA contributes to the intracellular ROS pool, and carnitine shuttles FFA-derived acyl-coenzyme as into the mitochondria, making them to undergo β-oxidation. TNF-α/IL-6 receptor signaling and TLR signaling upregulates the expression of pro-inflammatory cytokines via NF-κB activation, while UDCA, silymarin, DDB, vitamin E, and carnitine block this pathway in both hepatocytes and Kupffer cells. UDCA increases the secretion of bile acids via the upregulation of the hepatobiliary transporter genes, such BSEP, MRP2, and MRP3, and also enhances biliary bicarbonate excretion. Interestingly, UDCA induces neutral lipid accumulation in hepatocytes by exerting FXR-antagonistic effects. Aspirin attenuates intrahepatic inflammation by blocking platelet-derived, GPIbα-mediated Kupffer cell activation. UDCA, ursodeoxycholic acid; MRP, multidrug resistance protein; ROS, reactive oxygen species; Bcl-2, B-cell lymphoma 2; FFA, free fatty acid; FXR, farnesoid X receptor; TNF, tumor necrosis factor; IL-6; interleukin-6; DDB, dimethyl-4,4’-dimethoxy-5,6,5’,6’-dimethylenedixoybiphenyl-2,2’-dicarboxylate; NF-κB, nuclear factor kappa-B; BSEP, bile salt export pump; GP1bα, glycoprotein 1bα; TLR, toll-like receptor.
